Reaction: Diacylglycerol(plasmodium,C18:2,C18:1) (MNXM1092780) [side 1] = Diacylglycerol(plasmodium,C18:2,C18:1) (MNXM1092780) [side 2]
Mass and charge balanced. Transport between compartments.

The same reaction in each source database:
- BiGG: Diacylglycerol(plasmodium,C18:2,C18:1) [Golgi] = Diacylglycerol(plasmodium,C18:2,C18:1) [cytosol]

Names: Dagpf182181tg

Source identifiers: BiGG dag_pf_18_2_18_1tg
MetaNetX MNXR163318
